Organism: Prochlorococcus marinus (strain NATL1A)

Sub-pathway: CO(2) and NH(3) from urea (urease route)
Step 1 of 1: Urease subunit gamma, gene ureA (NATL1_19241), UniProt A2C4S0, EC 3.5.1.5
  urea + 2 H2O + H(+) = hydrogencarbonate + 2 NH4(+) [RHEA:20557]
  Location: Cytoplasm
  Evidence for the pathway: by sequence model
Step 1 of 1: Urease subunit beta, gene ureB (NATL1_19251), UniProt A2C4S1, EC 3.5.1.5
  urea + 2 H2O + H(+) = hydrogencarbonate + 2 NH4(+) [RHEA:20557]
  Location: Cytoplasm
  Evidence for the pathway: by sequence model
Step 1 of 1: Urease subunit alpha, gene ureC (NATL1_19261), UniProt A2C4S2, EC 3.5.1.5
  urea + 2 H2O + H(+) = hydrogencarbonate + 2 NH4(+) [RHEA:20557]
  Cofactors: Ni cation
  Location: Cytoplasm
  Evidence for the pathway: by sequence model

Pathway: urea degradation (nitrogen metabolism) in Prochlorococcus marinus (strain NATL1A).
